Pathway figure: Spinal muscular atrophy: Broad disease spectrum and sex-specific phenotypes
Paper: Spinal muscular atrophy: Broad disease spectrum and sex-specific phenotypes. Natalia N. Singh, et al. Biochim Biophys Acta Mol Basis Dis. ;1867(4):166063-166063. PMC7867633, F1
Text mining of the figure suggests these Homo sapiens genes: NRF1, POLL, POLI, TFAM, POLRMT

Caption: Sex-specific effect of mitochondrial functions in tissues with high energy demand. Interactions of pol II and POLRMT with the nuclear and the mitochondrial DNA, respectively, have been shown. The female sex hormone estrogen (E2) regulates expression of transcription factors PGC-1α, NRF1 and NRF2 that are important for the expression of TFAM, a transcription factor. TFAM is essential for mitochondrial biogenesis. Both TFAM and E2 regulate expression of genes located on the mitochondrial genome. Through the MAPK signaling pathway, E2 also regulates expression of antioxidants GPX and MnSOD that localize to the mitochondria. PGC-1α, NRF1 and NRF2 are known to be downregulated in SMA, although it is not yet known if the downregulation is more pronounced in males. Details of pathways depicted here are described in the body of the main text and the accompanying references (see ). Abbreviations: E2, estrogen; ER, estrogen receptor; MnSOD, manganese superoxide dismutase; GPER, G protein-coupled estrogen receptor; GPX, glutathione peroxidase; MAPK, mitogen associated protein kinase; NF-κB, nuclear factor kappa B; NRF, nuclear respiratory factor; PGC-1α, Peroxisome proliferator-activated receptor gamma coactivator 1-alpha; pol II, RNA polymerase II; POLRMT, mitochondrial DNA-dependent RNA polymerase; TFAM, transcription factor A, mitochondrial.
